3-dehydrotetronate 4-kinase
Rhea reaction RHEA:52552

Enzyme classification: EC 2.7.1.217, 3-dehydrotetronate 4-kinase
Equation: 3-dehydro-L-erythronate + ATP = 3-dehydro-4-O-phospho-L-erythronate + ADP + H(+)
Left side:
- 3-dehydro-L-erythronate [(S)-2,4-dihydroxy-3-oxobutanoate]: CHEBI:136670; formula C4H5O5, charge -1; SMILES O=C([O-])[C@@H](O)C(=O)CO
- ATP [ATP(4−)]: CHEBI:30616; formula C10H12N5O13P3, charge -4; SMILES Nc1ncnc2c1ncn2[C@@H]1O[C@H](COP(=O)([O-])OP(=O)([O-])OP(=O)([O-])[O-])[C@@H](O)[C@H]1O
Right side:
- 3-dehydro-4-O-phospho-L-erythronate [(S)-2-hydroxy-3-oxo-4-(phosphonatooxy)butanoate(3−)]: CHEBI:136592; formula C4H4O8P, charge -3; SMILES O=C([O-])[C@@H](O)C(=O)COP(=O)([O-])[O-]
- ADP [ADP(3−)]: CHEBI:456216; formula C10H12N5O10P2, charge -3; SMILES Nc1ncnc2c1ncn2[C@@H]1O[C@H](COP(=O)([O-])OP(=O)([O-])[O-])[C@@H](O)[C@H]1O
- H(+) [hydron]: CHEBI:15378; formula H, charge 1; SMILES [H+]
Reaction SMILES (left to right): O=C([O-])[C@@H](O)C(=O)CO.NC1=NC=NC2=C1N=CN2[C@@H]1O[C@H](COP(=O)([O-])OP(=O)([O-])OP(=O)([O-])[O-])[C@@H](O)[C@H]1O>>O=C([O-])[C@@H](O)C(=O)COP(=O)([O-])[O-].NC1=NC=NC2=C1N=CN2[C@@H]1O[C@H](COP(=O)([O-])OP(=O)([O-])[O-])[C@@H](O)[C@H]1O.[H+]
Status: approved, chemically balanced.
Cross-references: MetaCyc RXN-18595; KEGG R11706

Enzymes curated in Swiss-Prot (11 proteins, 11 organisms):
- Actinobacillus succinogenes (strain ATCC 55618 / DSM 22257 / CCUG 43843 / 130Z): otnK, 3-oxo-tetronate kinase (A6VKK5; experimental; PMID:27402745)
- Brucella melitensis biotype 1 (strain ATCC 23456 / CCUG 17765 / NCTC 10094 / 16M): otnK, 3-oxo-tetronate kinase (Q8YB10; experimental; PMID:27402745)
- Burkholderia multivorans (strain ATCC 17616 / 249): otnK, 3-oxo-tetronate kinase (A0A0H3KP73; experimental; PMID:27402745)
- Cupriavidus necator (strain ATCC 17699 / DSM 428 / KCTC 22496 / NCIMB 10442 / H16 / Stanier 337) (Ralstonia eutropha): otnK, 3-oxo-tetronate kinase (Q0KBC8; experimental; PMID:27402745)
- Haemophilus influenzae (strain ATCC 51907 / DSM 11121 / KW20 / Rd): otnK, 3-oxo-tetronate kinase (P44093; experimental; PMID:27402745)
- Methylobacterium radiotolerans (strain ATCC 27329 / DSM 1819 / JCM 2831 / NBRC 15690 / NCIMB 10815 / 0-1): otnK, 3-oxo-tetronate kinase (B1M1V6; experimental; PMID:27402745)
- Pectobacterium atrosepticum (strain SCRI 1043 / ATCC BAA-672) (Erwinia carotovora subsp. atroseptica): otnK, 3-oxo-tetronate kinase (Q6CZ25; experimental; PMID:27402745)
- Pseudomonas fluorescens (strain ATCC BAA-477 / NRRL B-23932 / Pf-5): otnK, 3-oxo-tetronate kinase (Q4KBD3; experimental; PMID:27402745)
- Pseudomonas savastanoi pv. phaseolicola (strain 1448A / Race 6) (Pseudomonas syringae pv. phaseolicola (strain 1448A / Race 6)): otnK, 3-oxo-tetronate kinase (Q48PB0; experimental; PMID:27402745)
- Escherichia coli (strain K12): otnK, 3-oxo-tetronate kinase (Q46889; by similarity)
- Salmonella typhimurium (strain LT2 / SGSC1412 / ATCC 700720): otnK, 3-oxo-tetronate kinase (Q8ZMG5; by similarity)

Literature: PMID:27402745
